Possible Homo sapiens genes, matched automatically to the figure's text: TSC1, TSC2, RHEB

Caption: Modulation of PI3K/AKT/mTOR-mediated autophagy by NPs in cancer therapy. The dual function of nanoparticles (NPs) in modulating the PI3K/AKT/mTOR signaling pathway to regulate autophagy in cancer cells. Nanoparticles, including gold nanoparticles (AuNPs), silica nanoparticles (SiNPs), lipid-based nanoparticles, iron oxide nanoparticles (IONPs), graphene oxide nanoparticles (GONPs), chitosan-based nanoparticles, and polymeric nanoparticles, impede the PI3K/AKT/mTOR pathway, resulting in the induction of autophagy. This pathway promotes cancer cell death by elevating autophagic flux, oxidative stress, and apoptosis. Conversely, some nanoparticles, such as cerium oxide nanoparticles (CeONPs), silica-coated quantum dots, calcium phosphate nanoparticles (CaPNPs), and albumin-based nanoparticles stimulate the PI3K/AKT/mTOR pathway, thereby suppressing autophagy. This inhibition diminishes autophagy-related cancer cell survival, hence augmenting the effectiveness of chemotherapeutic drugs. The figure was created using the BioRender.com online commercial platform
Paper: A Comprehensive Review of Nanoparticle-Based Drug Delivery for Modulating PI3K/AKT/mTOR-Mediated Autophagy in Cancer. Md Ataur Rahman, et al. Int J Mol Sci. 2025 Mar;26(5). PMC11899884, F4
Pathway figure: PI3K/AKT/mTOR-mediated autophagy by NPs in cancer therapy
